Glycolysis in Candida maltosa (Yeast)

Class: Carbohydrate degradation

Sub-pathway: pyruvate from D-glyceraldehyde 3-phosphate
Step 2 of 5: Phosphoglycerate kinase, gene PGK1, UniProt P41757, EC 2.7.2.3
  (2R)-3-phosphoglycerate + ATP = (2R)-3-phospho-glyceroyl phosphate + ADP [RHEA:14801]
  Cofactors: Mg(2+)
  Location: Cytoplasm. Mitochondrion
  Function: Catalyzes one of the two ATP producing reactions in the glycolytic pathway via the reversible conversion of 1,3-diphosphoglycerate to 3-phosphoglycerate (By similarity). Both L- and D- forms of purine and pyrimidine nucleotides can be used as substrates, but the activity is much lower on pyrimidines (By similarity). Negatively regulates the biosynthesis of acetyl-CoA from pyruvate in the mitochondrion (By similarity).
  Evidence for the pathway: by similarity
